POLR3GL: pathway-derived functional interactions
Reactome functional interaction network. Organism: Homo sapiens.

- POLR3GL is acted on by [activation] NFIA, NFIB, NFIC, NFIX, SSB.
- POLR3GL is functionally linked, without direction, to [same complex, shared input] BDP1, BRF1, BRF2, GTF3A, GTF3C1, GTF3C2, GTF3C3, GTF3C4, GTF3C5, GTF3C6, POU2F1, SNAPC1, SNAPC2, SNAPC3, SNAPC4, SNAPC5, TBP, ZNF143.
- POLR3GL is functionally linked, without direction, to [same complex] CRCP, POLR1C, POLR1D, POLR2E, POLR2F, POLR2H, POLR2K, POLR2L, POLR3A, POLR3B, POLR3C, POLR3D, POLR3E, POLR3F, POLR3H, POLR3K.